AGXT (alanine-glyoxylate aminotransferase)
Signalling relations curated in SPIKE. Organism: Homo sapiens.

- Interacts with: SNCAIP (IP) [PMID 16169070]